Kallikrein-1 (gene KLK1, UniProt P06870, HMDBP13675); also called Kidney/pancreas/salivary gland kallikrein, Tissue kallikrein

Organism: Homo sapiens
EC: 3.4.21.35
Specific function: Glandular kallikreins cleave Met-Lys and Arg-Ser bonds in kininogen to release Lys-bradykinin.
Domains: Trypsin (PF00089)

Pathways
Endocrine and other factor-regulated calcium reabsorption (map04961); Renin-angiotensin system (map04614)

Associated metabolites
Kallidin

Gene Ontology
Biological process: zymogen activation; regulation of systemic arterial blood pressure
Cellular component: secretory granule; nucleus; extracellular vesicular exosome
Molecular function: serine-type endopeptidase activity

References
PMID 15489334, PMID 15057824, PMID 3004571, PMID 2898948, PMID 2686621, PMID 3853975, PMID 2666327, PMID 3163150, PMID 393608, PMID 3635530, PMID 11054574, PMID 7749372, PMID 11006094, PMID 15651049, PMID 11912256, PMID 15765151